Reaction: CTP (MNXM1103718) + N-acetyl-7-O-acetylneuraminate (MNXM1369652) = diphosphate (MNXM11) + CMP-N-acetyl-7-O-acetyl-beta-neuraminate (MNXM148993)
Mass and charge balanced.
Compounds:
- CTP (MNXM1103718; chebi:37563), C9H12N3O14P3, charge -4, SMILES NC1=NC(=O)N([C@@H]2O[C@H](COP(=O)([O-])OP(=O)([O-])OP(=O)([O-])[O-])[C@@H](O)[C@H]2O)C=C1
- N-acetyl-7-O-acetylneuraminate (MNXM1369652; metacycM:CPD-1803), C13H20NO10, charge -1, SMILES CC(=O)N[C@H]1[C@H]([C@H](OC(C)=O)[C@H](O)CO)O[C@](O)(C(=O)[O-])C[C@@H]1O
- diphosphate (MNXM11; chebi:33019), HO7P2, charge -3, SMILES [H]OP(=O)([O-])OP(=O)([O-])[O-]
- CMP-N-acetyl-7-O-acetyl-beta-neuraminate (MNXM148993; chebi:229976), C22H31N4O17P, charge -2, SMILES CC(=O)N[C@H]1[C@H]([C@H](OC(C)=O)[C@H](O)CO)O[C@](OP(=O)([O-])OC[C@H]2O[C@@H](N3C=CC(N)=NC3=O)[C@H](O)[C@@H]2O)(C(=O)[O-])C[C@@H]1O

The same reaction in each source database:
- MetaCyc: N-acetyl-7-O-acetylneuraminate + CTP => CMP-N-acetyl-7-O-acetyl-beta-neuraminate + diphosphate
- ModelSEED: CTP + N-Acetyl-7-O-acetylneuraminate = PPi + H+ + CMP-7-O-acetyl-N-acetyl-beta-neuraminate

Names: CMP-7-O-acetyl-N-acetylneuraminic acid synthase
EC numbers: 2.7.7
Source identifiers: MetaCyc RXN-15655, ModelSEED rxn44095
MetaNetX MNXR119524
